The TMEM194A (TMEM194A) Family (TC 9.B.368)

Transporter Classification Database family. Class 9: Incompletely Characterized Transport Systems; subclass 9.B: Putative transport proteins.

The TMEM194A (TMEM194A) Family

These proteins are sometimes annoated as 'nuclear envelop integral membrane proteins'. They appear to most frequently have 400 - 550 aas and 7 TMSs, one N-terminal and six centrally located. They are found in many types of eukaryotes, but possilby not in fungi. These proteins may be related to kinases including sensor kinases of prokaryotes.